Subunit: AAK1
Organism: Homo sapiens

Complexes listed under this subunit:
AAK1, PDLIM5 [PDB; PDB:9f6s]
AAK1 x2 [PDB; PDB:9qb5, PDB:8gmc, PDB:8gmd, PDB:5l4q, PDB:4wsq]